MNXR115437: glutamyl aminopeptidase

Reaction: N-terminal L-alpha-amino-acid residue + L-glutamate = a [protein] with an N-terminal L-glutamate + H2O
Mass and charge balanced.
Compounds:
- N-terminal L-alpha-amino-acid residue (MNXM729029; chebi:78597), C2H4NO*2, charge 1, SMILES [*]C(=O)[C@H]([*])[NH3+]
- L-glutamate (MNXM741173; chebi:29985), C5H8NO4, charge -1, SMILES [NH3+][C@@H](CCC(=O)[O-])C(=O)[O-]
- a [protein] with an N-terminal L-glutamate (MNXM744018; metacycM:Proteins-with-N-Terminal-L-Glutamate), C7H10N2O4*2, charge 0, SMILES [*]C(=O)[C@H]([*])NC(=O)[C@@H]([NH3+])CCC(=O)[O-]
- H2O (WATER; mnx:WATER), H2O, charge 0, SMILES [H]O[H]
EC numbers: 3.4.11.7 (glutamyl aminopeptidase)

The same reaction in each source database:
- MetaCyc 3.4.11.7-RXN: a [protein] with an N-terminal L-glutamate + H2O => L-glutamate + a peptide
